RHEA:76751: 5-hydroxydodecanoate + H(+) = delta-dodecalactone + H2O

Left side:
- 5-hydroxydodecanoate [5-hydroxylaurate]: CHEBI:195418; formula C12H23O3, charge -1; SMILES CCCCCCCC(O)CCCC(=O)[O-]
- H(+) [hydron]: CHEBI:15378; formula H, charge 1; SMILES [H+]
Right side:
- delta-dodecalactone [xi-5-Dodecanolide]: CHEBI:171817; formula C12H22O2, charge 0; SMILES CCCCCCCC1CCCC(=O)O1
- H2O [water]: CHEBI:15377; formula H2O, charge 0; SMILES O
Reaction SMILES (left to right): CCCCCCCC(O)CCCC(=O)[O-].[H+]>>CCCCCCCC1CCCC(=O)O1.[H]O[H]
Status: approved, chemically balanced.

Literature: PMID:32147902, PMID:36607403
